ASP1 (SGD:S000002729)
Organism: Saccharomyces cerevisiae S288C
Type: Gene Ontology causal activity model

Annotated activities:
- ASP1 has asparaginase activity [direct assay: PMID 17537182]
- ASP1 acts in L-asparagine catabolic process [mutant phenotype: PMID 323221]
Other statements:
- ASP1 (located in cytoplasm) [curator inference: PMID 323221]